Organism: Jannaschia sp. (strain CCS1)

Sub-pathway: glycine from L-serine
Step 1 of 1: Serine hydroxymethyltransferase, gene glyA (Jann_2991), UniProt Q28N04, EC 2.1.2.1
  (6R)-5,10-methylene-5,6,7,8-tetrahydrofolate + glycine + H2O = (6S)-5,6,7,8-tetrahydrofolate + L-serine [RHEA:15481]
  Cofactors: pyridoxal 5'-phosphate
  Location: Cytoplasm
  Function: Catalyzes the reversible interconversion of serine and glycine with tetrahydrofolate (THF) serving as the one-carbon carrier. This reaction serves as the major source of one-carbon groups required for the biosynthesis of purines, thymidylate, methionine, and other important biomolecules. Also exhibits THF-independent aldolase activity toward beta-hydroxyamino acids, producing glycine and aldehydes, via a retro-aldol mechanism.
  Evidence for the pathway: by sequence model

Pathway: glycine biosynthesis (amino-acid biosynthesis) in Jannaschia sp. (strain CCS1).
